Carbon fixation pathways in prokaryotes and Citrate cycle (TCA cycle) in Kluyveromyces lactis NRRL Y-1140
Subsystem of OptFlux repository model iOD907, a genome-scale metabolic model of Kluyveromyces lactis NRRL Y-1140. It holds 1 reaction and 1 gene.

1. R01082 C4 ((S)-Malate<=>Fumarate+H2O) (00681), EC 4.2.1.2
   C00149 (S)-Malate <=> C00001 H2O + C00122 Fumarate  (mitochondrial)
   Genes: FUM1_KLULA_KLLA0D00902g